Compound: 13-Hydroxylupanine
KEGG compound C02621
Also called: 13-Hydroxylupinine; (+)-13alpha-Hydroxylupanine

Properties
* Formula: C15H24N2O2
* Exact mass: 264.1838
* Mol weight: 264.36

Reactions
* 2-Methylbut-2-enoyl-CoA + 13-Hydroxylupanine <=> CoA + 13-(2-Methylcrotonoyl)oxylupanine (R04205, EC 2.3.1.93)
* Lupanine <=> 13-Hydroxylupanine (R09050)

Pathways
* Tropane, piperidine and pyridine alkaloid biosynthesis (map00960)

Classification
* Phytochemical compounds > Alkaloids > Alkaloids derived from lysine > Quinolizidine alkaloids

Cross-references
* CAS: 15358-48-2
* PubChem: 5604
* ChEBI: 18328
* KNApSAcK: C00002221
* J-GLOBAL: J10.354C
